L-methionine biosynthesis via de novo pathway in Bordetella petrii (strain ATCC BAA-461 / DSM 12804 / CCUG 43448 / CIP 107267 / Se-1111R)

Class: Amino-acid biosynthesis

Sub-pathway: L-methionine from L-homocysteine (MetE route)
Step 1 of 1: 5-methyltetrahydropteroyltriglutamate--homocysteine methyltransferase, gene metE (Bpet2059), UniProt A9IKD8, EC 2.1.1.14
  5-methyltetrahydropteroyltri-L-glutamate + L-homocysteine = tetrahydropteroyltri-L-glutamate + L-methionine [RHEA:21196]
  Cofactors: Zn(2+)
  Evidence for the pathway: by sequence model

Sub-pathway: O-succinyl-L-homoserine from L-homoserine
Step 1 of 1: Homoserine O-succinyltransferase, gene metXS (Bpet0417), UniProt A9I0E6, EC 2.3.1.46
  L-homoserine + succinyl-CoA = O-succinyl-L-homoserine + CoA [RHEA:22008] PMID:28581482
  Location: Cytoplasm
  Function: Transfers a succinyl group from succinyl-CoA to L-homoserine, forming succinyl-L-homoserine. In vitro, also has serine succinyl transferase activity.
  Evidence for the pathway: by sequence model
